succinylglutamate semialdehyde dehydrogenase (NAD/NADP-dependent betaine aldehyde dehydrogenase, betB, UniProt B7V5R4)

Organism: Pseudomonas aeruginosa LESB58
EC: 1.2.1.8

Reactions catalysed:
N2-Succinyl-L-glutamic acid 5-semialdehyde + Water + NAD => 2 Hydrogen Ion + NADH +  N2-succinylglutamate

Function:
Involved in the biosynthesis of the osmoprotectant glycine betaine. Catalyzes the reversible oxidation of betaine aldehyde to the corresponding acid.